SNAP25 (synaptosomal-associated protein, 25kDa)
Signalling relations curated in SPIKE. Organism: Homo sapiens.

Member of: t-SNARE (family)
Upstream: GNRHR activates (+) SNAP25 [Weiss 2007, PMID 17293448]
Interacts with: OTOF [PMID 17055430, 18287496, 19004828]; SYT9 (IP) [PMID 16189514]; STXBP6 (IP) [PMID 16189514]; ZDHHC17 (Y2H) [PMID 15603740, 17145710]; PRRT2 (Y2H) [PMID 16169070, 17145710]; STX11 (IP) [PMID 16169070, 16189514]; WASHC3 (Y2H) [PMID 19060904]; TRIM9 (IP) [PMID 16189514]; STX4 (IP) [PMID 16189514]; STX1A (IP) [PMID 16169070]; STXBP1 (IP) [PMID 16189514]; ITSN1 [PMID 16874303]